DARC: innate immunity interactions
Curated in InnateDB. Organism: Homo sapiens.

- CCL2 interacts with DARC (physical association). competition binding, lymphocyte, chronic myeloid leukemia cell, PMID 8132497
- CXCL1 interacts with DARC (physical association). competition binding, lymphocyte, chronic lymphocytic leukemia cell, PMID 9195930; competition binding, lymphocyte, chronic lymphocytic leukemia cell, PMID 7592830; competition binding, lymphocyte, chronic myeloid leukemia cell, PMID 8132497; biochemical, PMID 7592830
- DARC interacts with CCL5 (physical association). competition binding, lymphocyte, chronic lymphocytic leukemia cell, PMID 9195930; competition binding, lymphocyte, chronic lymphocytic leukemia cell, PMID 7592830; competition binding, lymphocyte, chronic myeloid leukemia cell, PMID 8132497
- DARC interacts with IL8 (physical association). affinity chromatography technology, PMID 10206993; biochemical, PMID 8558064; competition binding, lymphocyte, chronic myeloid leukemia cell, PMID 9195930; competition binding, lymphocyte, chronic lymphocytic leukemia cell, PMID 7592830; competition binding, lymphocyte, chronic myeloid leukemia cell, PMID 8132497; saturation binding, embryonic kidney cell line, PMID 15720550; biochemical, PMID 7592830; biochemical, PMID 9195930
- DARC interacts with IL8 (physical association; IL8 dna). affinity chromatography technology, PMID 10206993; biochemical, PMID 8558064; competition binding, lymphocyte, chronic myeloid leukemia cell, PMID 9195930; competition binding, lymphocyte, chronic lymphocytic leukemia cell, PMID 7592830; competition binding, lymphocyte, chronic myeloid leukemia cell, PMID 8132497; saturation binding, embryonic kidney cell line, PMID 15720550; biochemical, PMID 7592830; biochemical, PMID 9195930
- PF4 interacts with DARC (physical association). competition binding, lymphocyte, chronic myeloid leukemia cell, PMID 8132497